ribonucleoside-triphosphate reductase (formate)
KEGG ortholog K21636
Symbol: nrdD
EC: 1.1.98.6

## Reactions catalysed
- GTP + Formate <=> dGTP + CO2 + H2O (R11633)
- ATP + Formate <=> dATP + CO2 + H2O (R11634)
- UTP + Formate <=> dUTP + CO2 + H2O (R11635)
- CTP + Formate <=> dCTP + CO2 + H2O (R11636)

## Pathways
- Purine metabolism (map00230)
- Pyrimidine metabolism (map00240)
- Metabolic pathways (map01100)
- Nucleotide metabolism (map01232)

## Functional classification
- Enzymes > 1. Oxidoreductases > 1.1  Acting on the CH-OH group of donors > 1.1.98  With other, known, physiological acceptors > 1.1.98.6  ribonucleoside-triphosphate reductase (formate)

## Genes in model organisms
- Escherichia coli K-12 MG1655: nrdD
- Pseudomonas aeruginosa PAO1: nrdD

## Cross-references
- COG: COG1328
- GO: 0008998

## References
- Logan DT et al. A metal-binding site in the catalytic subunit of anaerobic ribonucleotide reductase. Proc Natl Acad Sci U S A 100:3826-31 (2003) doi:10.1073/pnas.0736456100
- Sun X et al. A possible glycine radical in anaerobic ribonucleotide reductase from Escherichia coli: nucleotide sequence of the cloned nrdD gene. Proc Natl Acad Sci U S A 90:577-81 (1993) PMID:8421692
